# (-)-cyatha-3,12-diene synthase
EC 4.2.3.206
Class: Lyases > Carbon-oxygen lyases > Acting on phosphates
Systematic name: geranylgeranyl diphosphate-lyase [(-)-cyatha-3,12-diene-forming]
Also called: eriG (gene name); CyaTC

## Reaction
  geranylgeranyl diphosphate = (-)-cyatha-3,12-diene + diphosphate

## Reactions in KEGG
  Geranylgeranyl diphosphate <=> (-)-Cyatha-3,12-diene + Diphosphate (R13099)

## Substrates
  geranylgeranyl diphosphate

## Products
  (-)-cyatha-3,12-diene; diphosphate

## Comment
  The enzyme, characterized from the fungi Hericium erinaceus and Cyathus africanus, requires Mg2+ for activity.

## Orthologs
  (-)-cyatha-3,12-diene synthase (ERIG, K26350)

## History
  EC 4.2.3.206 created 2022

## References
  Yang YL et al. Discovery and Characterization of a New Family of Diterpene Cyclases in Bacteria and Fungi. Angew Chem Int Ed Engl 56:4749-4752 (2017) PMID:28371074
